Estriol
organism not stated, Comparative Toxicogenomics Database, MeSH D004964

Estriol binds to protein:
- AR (PMID 25349334)

Estriol results in increased expression of:
- CTSD (PMID 10030690)
